Enzyme: alpha-(1->3) branching sucrase
EC 2.4.1.362
Class: Transferases > Glycosyltransferases > Hexosyltransferases
Systematic name: sucrose:(1->6)-alpha-D-glucan 3-alpha-D-[(1->3)-alpha-D-glucosyl]-transferase
Also called: branching sucrase A; BRS-A; brsA (gene name)

Reaction
sucrose + a (1->6)-alpha-D-glucan = D-fructose + a (1->6)-alpha-D-glucan containing a (1->3)-alpha-D-glucose branch

Reactions in KEGG
Sucrose + Dextran <=> D-Fructose + (1->6)-alpha-D-Glucan containing a (1->3)-alpha-D-glucose branch (R12349)

Substrates
sucrose; (1->6)-alpha-D-glucan

Products
D-fructose; (1->6)-alpha-D-glucan containing a (1->3)-alpha-D-glucose branch

Comment
The enzyme from Leuconostoc spp. is responsible for producing alpha-(1->3) branches in alpha-(1->6) glucans by transferring the glucose residue from fructose to a 3-hydroxyl group of a glucan.

Orthologs
alpha-(1->3) branching sucrase (brsB, K23396)

History
EC 2.4.1.362 created 2019

References
Vuillemin M et al. Characterization of the First alpha-(1->3) Branching Sucrases of the GH70 Family. J Biol Chem 291:7687-702 (2016) PMID:26763236
Moulis C et al. GH13 amylosucrases and GH70 branching sucrases, atypical enzymes in their respective families. Cell Mol Life Sci 73:2661-79 (2016) PMID:27141938
